Reactions of EC class 1.18.98 outside named pathways (BKMS-react)

-  (EC 1.18.98): reduced flavorubredoxin + nitric oxide + H+ = oxidized flavorubredoxin + nitrous oxide + H2O
   note: natural substrates, generic
   ids: MetaCyc RXN0-2721